eriodictyol-7-O-beta-D-glucoside + H2O = (S)-eriodictyol + beta-D-glucose
Rhea reaction RHEA:69675

Left side:
- eriodictyol-7-O-beta-D-glucoside [eriodictyol 7-O-β-D-glucopyranoside]: CHEBI:139458; formula C21H22O11, charge 0; SMILES O=C1C[C@@H](c2ccc(O)c(O)c2)Oc2cc(O[C@@H]3O[C@H](CO)[C@@H](O)[C@H](O)[C@H]3O)cc(O)c21
- H2O [water]: CHEBI:15377; formula H2O, charge 0; SMILES O
Right side:
- (S)-eriodictyol [eriodictyol]: CHEBI:28412; formula C15H12O6, charge 0; SMILES O=C1C[C@@H](c2ccc(O)c(O)c2)Oc2cc(O)cc(O)c21
- beta-D-glucose [β-D-glucose]: CHEBI:15903; formula C6H12O6, charge 0; SMILES OC[C@H]1O[C@@H](O)[C@H](O)[C@@H](O)[C@@H]1O
Reaction SMILES (left to right): O=C1C[C@@H](C2=CC(O)=C(O)C=C2)OC2=C1/C(O)=C\C(O[C@@H]1O[C@H](CO)[C@@H](O)[C@H](O)[C@H]1O)=C/2.[H]O[H]>>O=C1C[C@@H](C2=CC=C(O)C(O)=C2)OC2=CC(O)=CC(O)=C12.OC[C@H]1O[C@@H](O)[C@H](O)[C@@H](O)[C@@H]1O
Status: approved, chemically balanced.
Comment: Published in: "The configurations at the anomeric carbon of the reaction products of some digestive carbohydrases." Semenza, G., Curtius, H.-C., Raunhardt, O. & Muller, M. (1969) Carbohydr. Res.10, 417-428.

Enzymes curated in Swiss-Prot (4 proteins, 4 organisms):
- Ovis aries (Sheep): LCT, Lactase/phlorizin hydrolase (W5PLZ6; physiological direction left-to-right; experimental; PMID:12594539)
- Homo sapiens (Human): LCT, Lactase/phlorizin hydrolase (P09848; physiological direction left-to-right; by similarity)
- Oryctolagus cuniculus (Rabbit): LCT, Lactase/phlorizin hydrolase (P09849; physiological direction left-to-right; by similarity)
- Rattus norvegicus (Rat): Lct, Lactase/phlorizin hydrolase (Q02401; physiological direction left-to-right; by similarity)

Literature: PMID:11106409, PMID:12594539
